LTA4H (leukotriene A4 hydrolase)
Signalling relations curated in SPIKE. Organism: Homo sapiens.

- Upstream: MYC activates (+) LTA4H by transcription regulation. MYC putative target genes [Zeller 2006, PMID 17093053]
- Interacts with: HLA-B (Y2H) [PMID 17145710]; CSH1 (Y2H) [PMID 17145710]; IKBKE (Y2H) [PMID 17145710]; GH1 (IP) [PMID 17353931]; ARPC3 (IP) [PMID 16169070]; HLA-C (Y2H) [PMID 17145710]; MCC (Y2H) [PMID 17145710, 17353931]